One subsystem of iCHOv1, a genome-scale metabolic model of Cricetulus griseus: 50 reactions and 15 genes.

1. RE1815
   Estrone-2,3-quinone + Reduced glutathione <-> 2-hydroxyestrone-1-S-glutathione  (mitochondria)
   Genes: LOC100750691 or Gstz1 or Mgst1

2. RE1815
   Estrone-2,3-quinone + Reduced glutathione <-> 2-hydroxyestrone-1-S-glutathione  (endoplasmic reticulum)
   Genes: Mgst2 or Mgst3 or Mgst1

3. RE1815
   Estrone-2,3-quinone + Reduced glutathione <-> 2-hydroxyestrone-1-S-glutathione  (peroxisome/glyoxysome)
   Genes: LOC100750691 or Mgst1

4. RE1816
   17beta-estradiol-3,4-quinone + Reduced glutathione <-> 4-hydroxy-17beta-estradiol-2-S-glutathione  (mitochondria)
   Genes: LOC100750691 or Gstz1 or Mgst1

5. RE1816
   17beta-estradiol-3,4-quinone + Reduced glutathione <-> 4-hydroxy-17beta-estradiol-2-S-glutathione  (endoplasmic reticulum)
   Genes: Mgst2 or Mgst3 or Mgst1

6. RE1816
   17beta-estradiol-3,4-quinone + Reduced glutathione <-> 4-hydroxy-17beta-estradiol-2-S-glutathione  (peroxisome/glyoxysome)
   Genes: LOC100750691 or Mgst1

7. RE1817
   Estrone-3,4-quinone + Reduced glutathione <-> 4-hydroxyestrone-2-S-glutathione  (mitochondria)
   Genes: LOC100750691 or Gstz1 or Mgst1

8. RE1817
   Estrone-3,4-quinone + Reduced glutathione <-> 4-hydroxyestrone-2-S-glutathione  (endoplasmic reticulum)
   Genes: Mgst2 or Mgst3 or Mgst1

9. RE1817
   Estrone-3,4-quinone + Reduced glutathione <-> 4-hydroxyestrone-2-S-glutathione  (peroxisome/glyoxysome)
   Genes: LOC100750691 or Mgst1

10. Unspecific Monooxygenase, EC 1.14.13.-, 1.14.14.1
   Estrone cytosol + H+ + Nicotinamide adenine dinucleotide phosphate - reduced + O2 -> 16alpha-Hydroxyestrone + H2O + Nicotinamide adenine dinucleotide phosphate  (cytosol)

11. Unspecific Monooxygenase, EC 1.14.13.-, 1.14.14.1
   Estrone cytosol + H+ + Nicotinamide adenine dinucleotide phosphate - reduced + O2 -> 16alpha-Hydroxyestrone + H2O + Nicotinamide adenine dinucleotide phosphate  (endoplasmic reticulum)
   Genes: (LOC100751269 or LOC100754177 or LOC100766524) and Por

12. RE2318
   17beta-estradiol-2,3-quinone + Reduced glutathione <-> 2-hydroxy-17beta-estradiol-1-S-glutathione  (mitochondria)
   Genes: LOC100750691 or Gstz1 or Mgst1

13. RE2318
   17beta-estradiol-2,3-quinone + Reduced glutathione <-> 2-hydroxy-17beta-estradiol-1-S-glutathione  (endoplasmic reticulum)
   Genes: Mgst2 or Mgst3 or Mgst1

14. RE2318
   17beta-estradiol-2,3-quinone + Reduced glutathione <-> 2-hydroxy-17beta-estradiol-1-S-glutathione  (peroxisome/glyoxysome)
   Genes: LOC100750691 or Mgst1

15. RE2319
   Estrone-2,3-quinone + Reduced glutathione <-> 2-hydroxyestrone-4-S-glutathione  (mitochondria)
   Genes: LOC100750691 or Gstz1 or Mgst1

16. RE2319
   Estrone-2,3-quinone + Reduced glutathione <-> 2-hydroxyestrone-4-S-glutathione  (endoplasmic reticulum)
   Genes: Mgst2 or Mgst3 or Mgst1

17. RE2319
   Estrone-2,3-quinone + Reduced glutathione <-> 2-hydroxyestrone-4-S-glutathione  (peroxisome/glyoxysome)
   Genes: LOC100750691 or Mgst1

18. RE1582
   Estrone cytosol + H+ + Nicotinamide adenine dinucleotide phosphate - reduced + O2 -> 4-hydroxyestrone + H2O + Nicotinamide adenine dinucleotide phosphate  (cytosol)

19. RE1629
   4-hydroxyestrone + S-Adenosyl-L-methionine <-> 4-methoxyestrone + S-Adenosyl-L-homocysteine + H+  (cytosol)

20. Catechol O-Methyltransferase, EC 2.1.1.6
   2-Hydroxyestradiol-17beta + S-Adenosyl-L-methionine <-> 2-Methoxyestradiol-17beta + S-Adenosyl-L-homocysteine + H+  (cytosol)

21. RE1627
   2-Hydroxyestradiol-17beta + S-Adenosyl-L-methionine <-> 2-hydroxy-3-methoxy-17beta-estradiol + S-Adenosyl-L-homocysteine + H+  (cytosol)

22. RE1628
   S-Adenosyl-L-methionine + 4,17 dihydroxy estradiol <-> 4-methoxy-17beta-estradiol + S-Adenosyl-L-homocysteine + H+  (cytosol)

23. Catechol O-Methyltransferase, EC 2.1.1.6
   2-Hydroxyestrone + S-Adenosyl-L-methionine <-> 2-Methoxyestrone + S-Adenosyl-L-homocysteine + H+  (cytosol)

24. RE1631
   2-Hydroxyestrone + S-Adenosyl-L-methionine <-> 2-hydroxy-3-methoxyestrone + S-Adenosyl-L-homocysteine + H+  (cytosol)

25. RE1582
   Estrone cytosol + H+ + Nicotinamide adenine dinucleotide phosphate - reduced + O2 -> 4-hydroxyestrone + H2O + Nicotinamide adenine dinucleotide phosphate  (lysosome)

26. RE1582
   Estrone cytosol + H+ + Nicotinamide adenine dinucleotide phosphate - reduced + O2 -> 4-hydroxyestrone + H2O + Nicotinamide adenine dinucleotide phosphate  (endoplasmic reticulum)
   Genes: (LOC100751269 or LOC100755851 or LOC100759241 or LOC100766524) and Por

27. Quinine 3-Monooxygenase, EC 1.14.14.1
   Estrone cytosol + H+ + Nicotinamide adenine dinucleotide phosphate - reduced + O2 -> 2-Hydroxyestrone + H2O + Nicotinamide adenine dinucleotide phosphate  (cytosol)

28. RE1587, EC 1.14.14.1
   Estrone cytosol + H+ + Nicotinamide adenine dinucleotide phosphate - reduced + O2 -> 2-Hydroxyestrone + H2O + Nicotinamide adenine dinucleotide phosphate  (lysosome)

29. RE1587, EC 1.14.14.1
   Estrone cytosol + H+ + Nicotinamide adenine dinucleotide phosphate - reduced + O2 -> 2-Hydroxyestrone + H2O + Nicotinamide adenine dinucleotide phosphate  (endoplasmic reticulum)
   Genes: (LOC100751269 or LOC100755851 or LOC100759241 or LOC100754177 or LOC100766524) and Por

30. RE1630, EC 2.1.1.6
   2-Hydroxyestrone + S-Adenosyl-L-methionine <-> 2-Methoxyestrone + S-Adenosyl-L-homocysteine + H+  (endoplasmic reticulum)

31. 3Alpha-Hydroxysteroid 3-Dehydrogenase (Si-Specific)
   5alpha-androstane-3alpha,17beta-diol + Nicotinamide adenine dinucleotide phosphate <-> 5alpha-Dihydrotestosterone + H+ + Nicotinamide adenine dinucleotide phosphate - reduced  (cytosol)

32. RE3111
   Androst-5-ene-3beta,17beta-diol + H+ + Nicotinamide adenine dinucleotide <-> 5alpha-Dihydrotestosterone + Nicotinamide adenine dinucleotide - reduced  (cytosol)

33. RE3111
   Androst-5-ene-3beta,17beta-diol + H+ + Nicotinamide adenine dinucleotide <-> 5alpha-Dihydrotestosterone + Nicotinamide adenine dinucleotide - reduced  (mitochondria)
   Genes: 103163008 or LOC100770922

34. RE3111
   Androst-5-ene-3beta,17beta-diol + H+ + Nicotinamide adenine dinucleotide <-> 5alpha-Dihydrotestosterone + Nicotinamide adenine dinucleotide - reduced  (endoplasmic reticulum)
   Genes: 103163008 or LOC100770922

35. Unspecific Monooxygenase, EC 1.14.14.1
   Estradiol c + H+ + Nicotinamide adenine dinucleotide phosphate - reduced + O2 -> 2-Hydroxyestradiol-17beta + H2O + Nicotinamide adenine dinucleotide phosphate  (cytosol)

36. RE3013, EC 1.14.14.1
   Estradiol c + H+ + Nicotinamide adenine dinucleotide phosphate - reduced + O2 -> 2-Hydroxyestradiol-17beta + H2O + Nicotinamide adenine dinucleotide phosphate  (endoplasmic reticulum)
   Genes: (LOC100751269 or LOC100755851 or LOC100759241 or LOC100763166 or LOC100771066 or LOC100766524) and Por

37. Quinine 3-Monooxygenase
   Estradiol c + H+ + Nicotinamide adenine dinucleotide phosphate - reduced + O2 -> H2O + 4,17 dihydroxy estradiol + Nicotinamide adenine dinucleotide phosphate  (cytosol)

38. RE1635
   17beta-estradiol-2,3-quinone + Reduced glutathione <-> 2-hydroxy-17beta-estradiol-4-S-glutathione  (mitochondria)
   Genes: LOC100750691 or Gstz1 or Mgst1

39. RE1635
   17beta-estradiol-2,3-quinone + Reduced glutathione <-> 2-hydroxy-17beta-estradiol-4-S-glutathione  (endoplasmic reticulum)
   Genes: Mgst2 or Mgst3 or Mgst1

40. RE1635
   17beta-estradiol-2,3-quinone + Reduced glutathione <-> 2-hydroxy-17beta-estradiol-4-S-glutathione  (peroxisome/glyoxysome)
   Genes: LOC100750691 or Mgst1

41. RE1699
   Estrone-2,3-semiquinone + 2 H2O + 3 O2 -> Estrone-2,3-quinone + 4 H+ + 4 Superoxide anion  (cytosol)

42. RE1815
   Estrone-2,3-quinone + Reduced glutathione <-> 2-hydroxyestrone-1-S-glutathione  (cytosol)

43. RE2319
   Estrone-2,3-quinone + Reduced glutathione <-> 2-hydroxyestrone-4-S-glutathione  (cytosol)

44. RE1700
   Estrone-3,4-semiquinone + 2 H2O + 3 O2 -> Estrone-3,4-quinone + 4 H+ + 4 Superoxide anion  (cytosol)

45. RE1817
   Estrone-3,4-quinone + Reduced glutathione <-> 4-hydroxyestrone-2-S-glutathione  (cytosol)

46. RE1701
   17beta-estradiol-2,3-semiquinone + 2 H2O + 3 O2 -> 17beta-estradiol-2,3-quinone + 4 H+ + 4 Superoxide anion  (cytosol)

47. RE2318
   17beta-estradiol-2,3-quinone + Reduced glutathione <-> 2-hydroxy-17beta-estradiol-1-S-glutathione  (cytosol)

48. RE1635
   17beta-estradiol-2,3-quinone + Reduced glutathione <-> 2-hydroxy-17beta-estradiol-4-S-glutathione  (cytosol)

49. RE1702
   17beta-estradiol-3,4-semiquinone + 2 H2O + 3 O2 -> 17beta-estradiol-3,4-quinone + 4 H+ + 4 Superoxide anion  (cytosol)

50. RE1816
   17beta-estradiol-3,4-quinone + Reduced glutathione <-> 4-hydroxy-17beta-estradiol-2-S-glutathione  (cytosol)

Genes: LOC100750691, Gstz1, Mgst1, Mgst2, Mgst3, LOC100751269, LOC100754177, LOC100766524, Por, LOC100755851, LOC100759241, 103163008, LOC100770922, LOC100763166, LOC100771066

Subsystem: ANDROGEN AND ESTROGEN SYNTHESIS AND METABOLISM